Pathway figure: Anti-VEGF(R) Drug Discovery Legacy: Improving Attrition Rates by Breaking the Vicious Cycle of Angiogenesis in Cancer
Paper: The Anti-VEGF(R) Drug Discovery Legacy: Improving Attrition Rates by Breaking the Vicious Cycle of Angiogenesis in Cancer. Domenico Ribatti, et al. Cancers (Basel). 2021 Jul;13(14):3433. PMC8304542, F2
Possible Homo sapiens genes, matched automatically to the figure's text: VEGFC, VEGFD, VEGFA, VEGFB, PIGF

Caption: VEGF inhibition: mechanism of action and novel approaches. A number of pathway players represent druggable targets in angiogenesis process, including other members of VEGF, its receptor families, as well as other pro-angiogenic actors. See text for details.
